ptf1a (ZFIN:ZDB-GENE-030616-579)
GO-CAM causal activity model. Organism: Danio rerio.

Annotated activities:
- ptf1a has DNA-binding transcription factor activity; input ppdpfa [PMID 19067490]
- ptf1a has DNA-binding transcription factor activity [PMID 15183727]
- ptf1a acts causally upstream of or within positive regulation of DNA-templated transcription [PMID 19067490]
- ptf1a acts causally upstream of or within exocrine pancreas development [PMID 17223324]
- ptf1a acts causally upstream of or within pancreas development [PMID 18519637]
- ptf1a acts causally upstream of or within animal organ morphogenesis [PMID 15183727]
- ptf1a acts causally upstream of or within amacrine cell differentiation [PMID 23416047]
- ptf1a acts causally upstream of or within cell differentiation [PMID 15183727]
- ptf1a has sequence-specific DNA binding; input ppdpfa [PMID 19067490]